sdhE-ygfX
Escherichia coli K-12 MG1655, RegulonDB 14.5

Location: 3040416-3041070, reverse strand
Promoter sequences: the transcription start is the capital letter

Genes in order:
1. sdhE (b2897): FAD assembly factor
2. ygfX (b2896): protein YgfX

Transcription units:
- sdhE, ygfX, from promoter sdhEp, start -29 from sdhE, sequence cgcgatggtgtttactgatattcccgtaaaagaaggcgaaaaacacgttacaatagccggGtactggattttcgtgagaca. Weak evidence.
